UPF0716 protein FxsA (fxsA, b4140, UniProt P37147)

Organism: Escherichia coli K-12 MG1655
General function: plasma membrane
Specific function: Overexpression alleviates the exclusion of phage T7 in cells harboring the F plasmid.

Gene Ontology
Function: integral component of membrane; plasma membrane